Pathway figure: Proposed model for AngII modulation of WNK4-SPAK-NCC interaction in physiological conditions and pathophysiological conditions
Paper: Angiotensin II signaling increases activity of the renal Na-Cl cotransporter through a WNK4-SPAK-dependent pathway. Pedro San-Cristobal, et al. Proc Natl Acad Sci U S A. 2009 Mar 17;106(11):4384-4389. PMC2647339, F6
Automatic matches of the figure's words to Homo sapiens gene names (unchecked): ASPRV1, STK39, IL32

Caption: Proposed model for AngII modulation of WNK4-SPAK-NCC interaction in physiological conditions and pathophysiological conditions. Epithelial cells of the DCT are shown. (A) In normovolemia, AngII levels are low, and WNK4 inhibits activation of NCC via inhibition of phosphorylation of SPAK and NCC. (B) In hypovolemia, AngII levels and AT1R signaling are increased, WNK4 inhibition of SPAK/NCC is prevented, and NCC activity increases via increased trafficking of the phosphorylated cotransporter to the plasma membrane. (C) PHAII-WNK4 alleviates WNK4 inhibition of SPAK, leading to SPAK phosphorylation and increased delivery of NCC to the plasma membrane.
